Organism: Homo sapiens

Regulation collected from pathway and interaction resources:
IL31 (Interleukin-31) activates [this complex] [CellChatDB, HPMR, ICELLNET, KEGG-MEDICUS; PMID 15184896, 25054142, 18926762]
Signalling regulators without a cited paper, each activates [this complex]: CLCF1, CNTF, CTF1, IL11, IL13, IL27, IL6, LIF, OSM [KEGG-MEDICUS]

Intercellular roles and location: cell surface, extracellular, intracellular, plasma membrane, plasma membrane transmembrane, receptor, transmembrane

Target: IL31RA+OSMR
Identifier: complex of Q8NI17_Q99650